Drug: Metopimazine (USAN/INN)
KEGG drug D05010

## Properties
* Formula: C22H27N3O3S2
* Exact mass: 445.1494
* Mol weight: 445.60

## Efficacy
* Anti-emetic, Dopamine D2 receptor antagonist

## Targets
* DRD2

## Pathways of the targets
* Neuroactive ligand-receptor interaction (hsa04080)
* Dopaminergic synapse (hsa04728)

## Class
* Neuropsychiatric agent
* DG01478  Dopamine antagonist
* DG01474  Dopamine D2-receptor antagonist
* Gastrointestinal agent
* DG01762  Antiemetic

## Classification
* Anatomical Therapeutic Chemical (ATC) classification > A ALIMENTARY TRACT AND METABOLISM > A04 ANTIEMETICS AND ANTINAUSEANTS > A04A ANTIEMETICS AND ANTINAUSEANTS > A04AD Other antiemetics > A04AD05 Metopimazine
* Drug groups > Neuropsychiatric agent > DG01478  Dopamine antagonist > DG01474  Dopamine D2-receptor antagonist
* Drug groups > Gastrointestinal agent > DG01762  Antiemetic
* Target-based classification of drugs > G Protein-coupled receptors > Rhodopsin family > Dopamine > DRD2

## Comment
* Phenothiazine derivative
* ATC code: A04AD05

## Cross-references
* CAS: 14008-44-7
* PubChem: 47206737
* LigandBox: D05010
* NIKKAJI: J8.471I
